ZNF175 (zinc finger protein 175)
Signalling relations curated in SPIKE. Organism: Homo sapiens.

Interacts with: CDC42 (Y2H) [PMID 20936779]